2,4-Dinitrotoluene: biotransformation pathway (enviPath, EAWAG-BBD)

2,4-Dinitrotoluene is an industrial compound used in the production of azo dyes, munitions and plastics. Its wide-spread use, and the fact it is a possible carcinogen, mean it is important to understand is microbial degradation to know its propensities for bioremediation. Two identical biodegradation pathways, involving dixoxygenation, nitro group cleavage, and ring cleavage, have been identified in Burkholderia cepacia and Hydrogenophaga palleronii ([http://www.ncbi.nlm.nih.gov/pubmed/12107140|Johnson et al., 2002]). In an alternative pathway, initiated by Pseudomonas aeruginosa, nitro groups are reduced into amines, potentially ending with 2,4-diaminotoluene ([http://www.ncbi.nlm.nih.gov/pubmed/16535348|Noguera et al., 1996]). Ochrobactrum anthropi and Thielevia sp. can degrade this last compound, but the pathway(s) are not known ([http://www.ncbi.nlm.nih.gov/pubmed/11990359|Kim et al., 2002]). A possible alternative or continuation of this pathway involves acetylation of the amine groups leading to 2,4-diacetamidetoluene (not shown).

Transformation steps:
1. 2,4-Dinitrotoluene (CC1=CC=C(C=C1[N+](=O)[O-])[N+](=O)[O-]) => 2-Amino-4-nitrotoluene (CC1=CC=C(C=C1N)[N+](=O)[O-]); rule bt0080-4217 SMIRKS [#6;a:4]-[#7+:1](-[#8-])=O>>[#6;a:4]-[#7:1]
2. 2,4-Dinitrotoluene (CC1=CC=C(C=C1[N+](=O)[O-])[N+](=O)[O-]) => 4-Methyl-5-nitrocatechol (CC1=C(C=C(C(=C1)O)O)[N+](=O)[O-])
3. 2,4-Dinitrotoluene (CC1=CC=C(C=C1[N+](=O)[O-])[N+](=O)[O-]) => 4-Amino-2-nitrotoluene (CC1=CC=C(C=C1[N+](=O)[O-])N); rule bt0080-4217 SMIRKS [#6;a:4]-[#7+:1](-[#8-])=O>>[#6;a:4]-[#7:1]
4. 2-Amino-4-nitrotoluene (CC1=CC=C(C=C1N)[N+](=O)[O-]) => 2,4-Diaminotoluene (CC1=CC=C(C=C1N)N); rule bt0080-4217 SMIRKS [#6;a:4]-[#7+:1](-[#8-])=O>>[#6;a:4]-[#7:1]
5. 4-Methyl-5-nitrocatechol (CC1=C(C=C(C(=C1)O)O)[N+](=O)[O-]) => 2-Hydroxy-5-methylquinone (CC1=CC(=O)C(=CC1=O)O)
6. 4-Amino-2-nitrotoluene (CC1=CC=C(C=C1[N+](=O)[O-])N) => 2,4-Diaminotoluene (CC1=CC=C(C=C1N)N); rule bt0080-4217 SMIRKS [#6;a:4]-[#7+:1](-[#8-])=O>>[#6;a:4]-[#7:1]
7. 2,4-Diaminotoluene (CC1=CC=C(C=C1N)N) => Carbon Dioxide (C(=O)=O)
8. 2-Hydroxy-5-methylquinone (CC1=CC(=O)C(=CC1=O)O) => 2,4,5-Trihydroxytoluene (CC1=C(C=C(C(=C1)O)O)O); rule bt0107-3557 SMIRKS [O:8]=[#6:1]-1-[#6:2]=[#6:3]-[#6:4](=[O:7])-[#6:5]=[#6:6]-1>>[#8:7]-[#6:4]1-[#6:3]=[#6:2]-[#6:1](-[#8:8])=[#6:6]-[#6:5]=1
9. 2,4,5-Trihydroxytoluene (CC1=C(C=C(C(=C1)O)O)O) => cis,cis-2,4-Dihydroxy-5-methyl-6-oxo-2,4-hexadienoate (C/C(=C(/C=C(\C(=O)[O-])/O)\O)/C=O)
10. cis,cis-2,4-Dihydroxy-5-methyl-6-oxo-2,4-hexadienoate (C/C(=C(/C=C(\C(=O)[O-])/O)\O)/C=O) => Methylmalonate semialdehyde (CC(C=O)C(=O)[O-])